An enzyme

## Reaction
- S-adenosyl 3-(methylsulfanyl)propylamine + putrescine = S-methyl-5'-thioadenosine + spermidine

## Reactions in KEGG
- S-Adenosylmethioninamine + Cadaverine <=> 5'-Methylthioadenosine + Aminopropylcadaverine (R08359)
- S-Adenosylmethioninamine + Putrescine <=> 5'-Methylthioadenosine + Spermidine (R01920)

## Substrates
- S-adenosyl 3-(methylsulfanyl)propylamine; putrescine

## Products
- S-methyl-5'-thioadenosine; spermidine

## Pathways
- Cysteine and methionine metabolism (map00270)
- Arginine and proline metabolism (map00330)
- Glutathione metabolism (map00480)
- Metabolic pathways (map01100)
- Biosynthesis of secondary metabolites (map01110)

The enzyme described above: spermidine synthase
EC 2.5.1.16
Class: Transferases > Transferring alkyl or aryl groups, other than methyl groups > Transferring alkyl or aryl groups, other than methyl groups (only sub-subclass identified to date)
Systematic name: S-adenosyl 3-(methylsulfanyl)propylamine:putrescine 3-aminopropyltransferase
Also called: aminopropyltransferase; putrescine aminopropyltransferase; spermidine synthetase; SpeE (ambiguous); S-adenosylmethioninamine:putrescine 3-aminopropyltransferase; S-adenosyl 3-(methylthio)propylamine:putrescine 3-aminopropyltransferase

## Comment
- The enzymes from the plant Glycine max and from mammalia are highly specific for putrescine as the amine acceptor [2,7]. The enzymes from the bacteria Escherichia coli and Thermotoga maritima prefer putrescine but are more tolerant towards other amine acceptors, such as spermidine and cadaverine [5,6]. cf. EC 2.5.1.22 (spermine synthase) and EC 2.5.1.23 (sym-norspermidine synthase).

## Orthologs
- spermidine synthase (speE, SRM, K00797): human SRM; budding yeast SPE3; Arabidopsis SPDS1, SPDS2, SPDS3; E. coli speE
- spermidine synthase / saccharopine dehydrogenase (NADP+, L-glutamate-forming) (SPE3-LYS9, K24034)

## History
- EC 2.5.1.16 created 1972, modified 1982, modified 2013

## References
- Hannonen P et al. Partial purification and characterization of spermine synthase from rat brain. Biochim Biophys Acta 289:225-31 (1972) PMID:4564056
- Pegg AE et al. Specificity of mammalian spermidine synthase and spermine synthase. Biochem J 197:315-20 (1981) PMID:6798961
- Tabor CW. Propylamine transferase (spermidine synthesis). Methods Enzymol 5:761-765 (1962)
- Tabor H and Tabor CW. Biosynthesis and metabolism of 1,4-diaminobutane, spermidine, spermine, and related amines. Adv Enzymol Relat Areas Mol Biol 36:203-68 (1972) PMID:4628436
- Bowman WH et al. Spermidine biosynthesis. Purification and properties of propylamine transferase from Escherichia coli. J Biol Chem 248:2480-6 (1973) PMID:4572733
- Korolev S et al. The crystal structure of spermidine synthase with a multisubstrate adduct inhibitor. Nat Struct Biol 9:27-31 (2002) PMID:11731804
- Yoon SO et al. Polyamine synthesis in plants: isolation and characterization of spermidine synthase from soybean (Glycine max) axes. Biochim Biophys Acta 1475:17-26 (2000) PMID:10806333
